Caption: Simplified schemes of the RAS-RAF-MEK-ERK pathway. (A) Physiologic signaling: extracellular signal → RTK activation → RAS activation (from GDP-bound to GTP bound) → dimerization of autoinhibited RAF to an active dimer (e.g., heterodimerization of BRAF and CRAF) → MEK phosphorylation and activation → ERK phosphorylation and activation. Only a BRAF-wt/CRAF dimer is depicted here, but in physiologic processes, there are various RAS-dependent (upstream signal-dependent) dimers that are consistent with two proteins in the RAF family. (B) Class I: hyperactive BRAF with V600 mutation. No upstream signal is required, and the upstream components, such as RTK, may be inactivated due to negative feedback from the downstream. (C) Class II: hyperactive BRAF with mutations other than V600. The defining difference between class I and class II is the location of mutations (V600 versus non-V600) instead of the monomer/dimer status. (D) Class III: impaired kinase function on BRAF protein itself with paradoxically hyperactive downstream signaling. The enhanced downstream activity requires RAS signaling, which may be either transduced from further upstream or generated by constitutively activated mutant RAS. A representative illustration is depicted for physiologic signaling, class I, class II, and class III, respectively. However, readers should be aware that there are significant variations that still meet the inclusion criteria for each class. Created with BioRender.com. Abbreviations: BRAF, B-rapid accelerated fibrosarcoma (protein); BRAF-wt, wild-type BRAF (protein); BRAF-I, class I BRAF (protein); BRAF-II, class II BRAF (protein); BRAF-III, class III BRAF (protein); CRAF, B-rapid accelerated fibrosarcoma (protein); EGFR, epidermal growth factor receptor; ERK, extracellular signal-regulated kinase (also known as MAPK, mitogen-activated protein kinase); RAS, rat sarcoma (protein); GDP, guanosine-5′-diphosphate; GTP, guanosine-5′-triphosphate; MEK, mitogen-activated protein kinase kinase (also known as MAPKK); P, phosphorylated (activated); RTK, receptor tyrosine kinase.
Paper: BRAF Non-V600 Mutations in Metastatic Colorectal Cancer. Junjia Liu, et al. Cancers (Basel). 2023 Sep;15(18):4604. PMC10527056, F1
Pathway figure: BRAF Non-V600 Mutations in Metastatic Colorectal Cancer
